Relations of Homo sapiens RNA5SP269 in Comparative Toxicogenomics Database, through Pathway Commons

RNA5SP269 is affected by sodium arsenite [PMID 25879800].